acetyl-CoA biosynthesis from citrate

Source: MetaCyc pathway diagram

Identifier: PWY-5172

Processes:
1. citrate + coenzyme A + ATP => phosphate + oxaloacetate + acetyl-CoA + ADP
   catalysed by: ATP-citrate synthase; ATP-citrate lyase; ATP-citrate lyase (AclB, AclA) (needs or is activated by Mg2+, Mn2+) (inhibited by ADP, oxaloacetate)
